OR10G9 (Homo sapiens): relations recorded in Comparative Toxicogenomics Database

OR10G9 is affected by benzo[a]pyrene [PMID 27901495]; valproic acid [PMID 29154799].